EC 3.6.3.43: peptide-transporting ATPase (BRENDA)
Reaction: ATP + H2O + peptide/in = ADP + phosphate + peptide/out
Class: Hydrolases > Acting on acid anhydrides > Acting on acid anhydrides to catalyse transmembrane movement of substances
Synonyms: ABC transport, ABCB10, ABCB2, ABCB3, ABCB8, ABCB9, ATP-binding cassette transport, complex TAPL, dipeptide permease, H+/peptide cotransporter, haemolysin B transporter, HAF-4, HAF-9, HlyB, lysosomal peptide transporter TAPL, lysosomal transport complex ABCB9, Mdl1, PepT1, PEPT2, peptide transporter, peptide transporter 1, peptide transporter 2, peptide-transporting ATPase, proton-coupled oligopeptide transporter 1, PTR1, PTR2, PTR4, PTR6, Sap transporter, SLC15A1b, solute carrier 15A1, TAP, TAP-like, TAP-like transporter, TAP1, TAP2, TAPL, transporter associated with antigen processing-like, tripeptide permease, YdgR, Yjdl